MNXR167438: reaction in the MetaNetX namespace

Reaction: (9Z)-hexadecenoyl-CoA + hexadecan-1-ol = 1-O-hexadecyl (9Z)-hexadecenoate + CoA
Mass and charge balanced.
Compounds:
- (9Z)-hexadecenoyl-CoA (MNXM1364251; chebi:61540), C37H60N7O17P3S, charge -4, SMILES CCCCCC/C=C\CCCCCCCC(=O)SCCNC(=O)CCNC(=O)[C@H](O)C(C)(C)COP(=O)([O-])OP(=O)([O-])OC[C@H]1O[C@@H](N2C=NC3=C2N=CN=C3N)[C@H](O)[C@@H]1OP(=O)([O-])[O-]
- hexadecan-1-ol (MNXM1370881; chebi:16125), C16H34O, charge 0, SMILES CCCCCCCCCCCCCCCCO
- 1-O-hexadecyl (9Z)-hexadecenoate (MNXM67531; chebi:75629), C32H62O2, charge 0, SMILES CCCCCC/C=C\CCCCCCCC(=O)OCCCCCCCCCCCCCCCC
- CoA (MNXM727276; chebi:57287), C21H32N7O16P3S, charge -4, SMILES CC(C)(COP(=O)([O-])OP(=O)([O-])OC[C@H]1O[C@@H](N2C=NC3=C2N=CN=C3N)[C@H](O)[C@@H]1OP(=O)([O-])[O-])[C@@H](O)C(=O)NCCC(=O)NCCS

The same reaction in each source database:
- Rhea 38247: hexadecan-1-ol + (9Z)-hexadecenoyl-CoA = hexadecyl (9Z)-hexadecenoate + CoA
